VAPA: innate immunity interactions
Curated in InnateDB. Organism: Homo sapiens.

APOD interacts with VAPA (physical association). two hybrid, PMID 25416956
VAPA interacts with USP20 (physical association). anti tag coimmunoprecipitation, epithelial cell, embryonic kidney cell line, PMID 19615732; affinity chromatography technology, PMID 19615732